Pathway: phospholipid metabolism
Organism: Pseudomonas savastanoi pv. phaseolicola (strain 1448A / Race 6) (Pseudomonas syringae pv. phaseolicola (strain 1448A / Race 6))

Class: Lipid metabolism

Member: Phosphate acyltransferase, gene plsX (PSPPH_1639), UniProt Q48L43, EC 2.3.1.274
  a fatty acyl-[ACP] + phosphate = an acyl phosphate + holo-[ACP] [RHEA:42292]
  Location: Cytoplasm
  Evidence for the pathway: by sequence model
Member: Glycerol-3-phosphate acyltransferase, gene plsY (PSPPH_0623), UniProt Q48NU7, EC 2.3.1.275
  an acyl phosphate + sn-glycerol 3-phosphate = a 1-acyl-sn-glycero-3-phosphate + phosphate [RHEA:34075]
  Location: Cell inner membrane; Multi-pass membrane protein
  Function: Catalyzes the transfer of an acyl group from acyl-phosphate (acyl-PO(4)) to glycerol-3-phosphate (G3P) to form lysophosphatidic acid (LPA). This enzyme utilizes acyl-phosphate as fatty acyl donor, but not acyl-CoA or acyl-ACP.
  Evidence for the pathway: by sequence model
